# UBR1 (ubiquitin protein ligase E3 component n-recognin 1)

Organism: Homo sapiens
Source: UbiBrowser, known E3 ligase substrates

E3 family: UBOX

Substrates (1):
- RHO (rhodopsin): PMID 22199232
